Organism: Homo sapiens
Source: CORUM
Cell line: THP-1 cells
Purification: anti bait coimmunoprecipitation
Reference: PMID 22000807

Subunits (2):
- PECAM1 (platelet and endothelial cell adhesion molecule 1): Platelet endothelial cell adhesion molecule
- SYK (spleen associated tyrosine kinase): Tyrosine-protein kinase SYK

Complex: PECAM1-SYK complex
SYK binds PECAM1 through its immune tyrosine-based inhibitory motif (ITIM), and dual phosphorylation of the ITIM domain of PECAM1 leads to activation of SYK. This explains how SYK is involved in the spreading of human macrophage cells. Down-regulation of SYK inhibits the spreading of human THP-1 macrophage cells.
Functions: positive regulation of protein phosphorylation; cell surface receptor signaling pathway; peptidyl-tyrosine phosphorylation; regulation of cell migration
